# alpha-L-Fucopyranose
KEGG compound C20835
Also called: alpha-L-Fucose

Properties
- Formula: C6H12O5
- Exact mass: 164.0685
- Mol weight: 164.16

Reactions
- alpha-L-Fucopyranose <=> beta-L-Fucopyranose (R10764, EC 5.1.3.29)

Pathways
- Fructose and mannose metabolism (map00051)
- Metabolic pathways (map01100)
- Microbial metabolism in diverse environments (map01120)

Cross-references
- CAS: 6696-41-9
- PubChem: 254741301
- PDB-CCD: FUC[PDBj]
